Predicted human protein complexes, hu.MAP 2.0, confidence level 5 of 5 (1 is the highest)

Complex 02784: ARHGEF11, CARMIL1, ARHGEF2, PAK5, PAK4, PAK6
Complex 02792: CFAP298, FCSK, KLK5, CDSN, FLG
Complex 02794: ALOX12B, NCCRP1, ECM1, FLG
Complex 02798: TNFAIP8L2, NPTN
Complex 02803: TMEM63A, MFSD10
Complex 02805: ABITRAM, PUS10, TAOK1, ZHX2
Complex 02806: NUCKS1, SF3B2, SF3B3, SF3A3, DDX42, SF3B6, SF3A1, SF3A2, SF3B5, SF3B4, PHF5A, SF3B1
Complex 02809: TCP10L, CCDC89, KIF20B
Complex 02811: ZNF816, ZNF813
Complex 02815: JAK1, IL4R, NET1
Complex 02816: MYCBP2, FBXO45, FBXW7, PRR36, SNX8
Complex 02817: RPGRIP1, IPO5
Complex 02821: ABHD11, DMBT1, MUC5B, BCAT2, YBEY, PCK1, PCK2
Complex 02823: GALNT4, ZNF598, POC1B, ERCC4, EDF1, CUTC, XPA
Complex 02825: PRKAB1, PRKAG2, PRKAB2, PRKAG3, PRKAG1, PRKAA1, PRKAA2
Complex 02827: NUDT19, HIBCH, ACOT9, SRI
Complex 02828: RPS6KA2, RPS6KA1, PRUNE2, ACBD7, FYN, SRC
Complex 02830: CD99L2, TRIP12, CAPNS1, CAPNS2, CD109, LIX1L, CAPN8, CAPN1, CAST, RP9
Complex 02832: RGPD5;RGPD6, DLGAP5, NEMP1, RGPD2, ADCY9, B2M
Complex 02833: MAPK9, DUSP8, WDR62, MAPK8
Complex 02835: TIMM10B, MRPL47, MSI2, AGK
Complex 02839: CLEC11A, FAM83B
Complex 02842: FBXL17, ZBTB42, PRMT9, VRK1
Complex 02846: ARFGAP2, ATG16L1, POU2F1
Complex 02851: DNAJC7, VPS13B, STUB1, BLTP2, URGCP, BAG5, BAG2, EML5
Complex 02857: ELAVL1, STRBP, TAF15, RBM6
Complex 02859: ZC3H3, YBX2, H1-1, RPS26P11
Complex 02860: TRMT112, TRMT11, BUD23, ASS1, PFKM, GALC
Complex 02861: SHROOM3, RAB38, RAB32
Complex 02863: SIGLEC12, TEX261, MIA3
Complex 02868: CCDC85C, SRGAP2, SRGAP3, ALG13, EGFL6
Complex 02881: STXBP5L, STXBP2, VAMP3, VAMP8, STX19
Complex 02886: B4GAT1, TM9SF1
Complex 02890: KIAA1586, SPACA1, MAP2K7, DDIT4
Complex 02891: CLIC6, CLIC4, KYNU
Complex 02897: CAMK1G, ZBTB44, CEP135, QRICH1, WRAP73, WDR90, OFD1
Complex 02902: SYNJ2BP, AKAP14, EFCAB7, SPA17
Complex 02904: FIGNL1, CCDC82, ERBIN, JPT2, AZU1
Complex 02905: PPP1R14B, SMAD1, ANXA6, TBCB
Complex 02907: FBXO21, EID1